A compound

Properties
- Sequence: Glp Gly Val Asn Asp Asn Glu Glu Gly Phe Phe Ser Ala Arg
- Type: Peptide
- Organism: Homo sapiens

Classification
- Bioactive peptides > Cardiovascular peptides > Fibrinopeptide

This compound is Fibrinopeptide B.
KEGG compound C02404

Cross-references
- CAS: 36204-23-6
- PubChem: 5437
- ChEBI: 5057
- J-GLOBAL: J2.736.567A
